Relations of Homo sapiens MIR4689 in Comparative Toxicogenomics Database, through Pathway Commons

MIR4689 is affected by sodium arsenite [PMID 34032870].